GLIS1-3: Links to Primary Cilium, Reprogramming, Stem Cell Renewal, and Disease
GLIS1-3: Links to Primary Cilium, Reprogramming, Stem Cell Renewal, and Disease. Anton M. Jetten, et al. Cells. 2022 Jun;11(11):1833. PMC9180737, F2

Roles of GLIS1 and GLIS2 in breast cancer. (A) Expression of GLIS1 in breast cancer cells increases the expression of EMT promoting genes, such as SNAI1, VIM, WNT5A, and TWIST, thereby promoting cell migration. MiR-1-3p inhibits the expression of GLIS1 and EMT. (B) Schematic of the interplay between SNAIL, primary cilium, regulation of GLIS2 repressor activity, and stem cell renewal. SNAIL induces GLIS2 polyubiquitination at K251 through a primary cilium-dependent mechanism that involves stimulation of EMT and FGFR1 expression. This polyubiquitination causes loss of GLIS2 repressor function, and subsequent activation of GLI1 and WNT genes and increased stem cell renewal []. These actions are inhibited by ciliobrevin A, a ciliogenesis and hedgehog pathway inhibitor. GLIS2-K251R functions as a constitutive repressor and inhibitor of stem cell renewal.

Candidate Homo sapiens genes, from OCR of the figure and alias matching: WNT5A, SNAI1, VIM, GLIS1, FGFR1, GLIS2
